15(S)-HETE
Type: small molecule
Organism: Homo sapiens
Identifier: CHEBI:15558

Targets:
- 15(S)-HETE (small molecule) up-regulates the activity of PPARG by chemical activation. PMID 12517954